Reaction: beta-hexachlorocyclohexane halidohydrolase
KEGG reaction R07669

[Equation]
beta-1,2,3,4,5,6-Hexachlorocyclohexane + H2O <=> beta-2,3,4,5,6-Pentachlorocyclohexanol + Hydrochloric acid

[Compounds]
  H2O (C00001, H2O)
  Hydrochloric acid (C01327, HCl)
  beta-1,2,3,4,5,6-Hexachlorocyclohexane (C06988, C6H6Cl6)
  beta-2,3,4,5,6-Pentachlorocyclohexanol (C16181, C6H7Cl5O)

[Substrate-product pairs]
  beta-1,2,3,4,5,6-Hexachlorocyclohexane / beta-2,3,4,5,6-Pentachlorocyclohexanol (RC02013)

[Pathways]
  Chlorocyclohexane and chlorobenzene degradation (map00361)
  Microbial metabolism in diverse environments (map01120)

[Enzymes]
  haloalkane dehalogenase (EC 3.8.1.5)

[Orthologs]
  haloalkane dehalogenase (dhaA, K01563)
